Data on one enzyme class from the literature (BRENDA) (part 5 of 9)

KM (continued):
- 0.0184 mM for cholic acid; Comamonas testosteroni [Maser 2000]
- 0.019 mM for (2Z)-2-(5-hydroxy-4,6-dimethyl-2-oxo-1,2-dihydro-3H-indol-3-ylidene)-N,N-di(prop-2-en-1-yl)hydrazinecarbothioamide (NADP+, detection radio- or fluorometrically); Homo sapiens [Lin 1997]
- 0.019 mM for 5alpha-dihydrotestosterone (NADPH, detection spectrophotometrically); Homo sapiens [Lin 1997]
- 0.021 mM for 9,10-phenanthrenequinone (NADPH, detection spectrophotometrically); Homo sapiens [Lin 1997]
- 0.022 mM for (2Z)-2-(5-hydroxy-4,6-dimethyl-2-oxo-1,2-dihydro-3H-indol-3-ylidene)-N,N-di(prop-2-en-1-yl)hydrazinecarbothioamide (pH 7.0, 37°C with NADP+); Homo sapiens [Rizner 2003]
- 0.022 mM for 1-Acenaphthenol (pH 7.4, 25°C, recombinant isozyme AKR1C1 and isozyme AKR1C2); Homo sapiens [Penning 2004]
- 0.022 mM for isatin (pH 7.4, 25°C, recombinant wild-type AKR1C17); Rattus norvegicus [Sanai 2007]
- 0.0223 mM for 5alpha-dihydrotestosterone; Comamonas testosteroni [Maser 2000]
- 0.023 mM for 6-tert-butyl-2,3-epoxy-4-hydroxy-5-cyclohexen-1-one (pH 7.4, 25°C, recombinant wild-type AKR1C17); Rattus norvegicus [Sanai 2007]
- 0.024 mM for androsterone; Homo sapiens [Chetyrkin 2001]
- 0.026 mM for 5alpha-dihydroprogesterone (isozyme AKR1C3); Homo sapiens [Yee 2004]
- 0.026 mM for 5alpha-dihydrotestosterone (pH 7.0, 37°C, with NAD(P)H); Homo sapiens [Rizner 2003]
- 0.029 mM for NADH (mutant Y155F, pH 7.5, 25°C); Comamonas testosteroni [Chang 2010]
- 0.03-0.077 mM for Camphorquinone (4-nitrobenzaldehyde, 2,3-heptanedione); Mus musculus [Hara 1988]
- 0.031 mM for cholic acid (pH 8.5, 37°C, with cofactor NAD+); Pseudomonas sp. [Ueda 2004b]
- 0.0311 mM for androsterone; Comamonas testosteroni [Maser 2000]
- 0.033 mM for androsterone (pH 10.4, 25°C, recombinant mutant K159A); Comamonas testosteroni [Chang 2007]
- 0.037 mM for Fusidic acid (pH 8.5, 37°C, with cofactor thio-NAD+); Pseudomonas sp. [Ueda 2004b]
- 0.038 mM for 9,10-phenanthrenequinone (pH 7.4, 25°C, recombinant wild-type AKR1C17); Rattus norvegicus [Sanai 2007]
- 0.038 mM for glycocholic acid (pH 8.5, 37°C, with cofactor NAD+); Pseudomonas sp. [Ueda 2004b]
- 0.042 mM for (2Z)-2-(5-hydroxy-4,6-dimethyl-2-oxo-1,2-dihydro-3H-indol-3-ylidene)-N,N-di(prop-2-en-1-yl)hydrazinecarbothioamide (pH 7.0, 37°C with NAD+); Homo sapiens [Rizner 2003]
- 0.0422 mM for androstanedione; Comamonas testosteroni [Maser 2000]
- 0.043 mM for taurocholic acid (pH 8.5, 37°C, with cofactor NAD+); Pseudomonas sp. [Ueda 2004b]
- 0.048 mM for 1-Indanol (pH 7.4, 25°C, recombinant isozyme AKR1C1); Homo sapiens [Penning 2004]
- 0.048 mM for androsterone (NADP+, detection radiometrically); Homo sapiens [Lin 1997]
- 0.063 mM for chenodeoxycholic acid (pH 8.5, 37°C, with cofactor NAD+); Pseudomonas sp. [Ueda 2004b]
- 0.065 mM for androsterone (pH 9.0, 25°C, recombinant His-tagged mutant K159A); Comamonas testosteroni [Hwang 2005]
- 0.068 mM for lithocholic acid (pH 8.5, 37°C, with cofactor NAD+); Pseudomonas sp. [Ueda 2004b]
- 0.069 mM for (3alpha,5beta,7beta)-3,7-dihydroxycholan-24-oic acid (pH 8.5, 37°C, with cofactor NAD+); Pseudomonas sp. [Ueda 2004b]
- 0.07 mM for 1-Acenaphthenol (pH 7.4, 25°C, recombinant isozyme AKR1C3); Homo sapiens [Penning 2004]
- 0.07103 mM for 5alpha-dihydrotestosterone (pH 7.4, 37°C, recombinant mutant V54L); Homo sapiens [Zhang 2014]
- 0.074 mM for androsterone (pH 9.0, 25°C, recombinant His-tagged mutant Y155F); Comamonas testosteroni [Hwang 2005]
- 0.084 mM for cholic acid (pH 8.5, 37°C, with cofactor thio-NAD+); Pseudomonas sp. [Ueda 2004b]
- 0.087 mM for 4-nitrobenzaldehyde (NADPH, detection spectrophotometrically); Homo sapiens [Lin 1997]
- 0.1 mM for androsterone (pH 9.0, 25°C, recombinant His-tagged mutant Y155F/K159A); Comamonas testosteroni [Hwang 2005]
- 0.119 mM for testosterone (pH 7.4, 35°C, 3alpha-hydroxysteroid dehydrogenase activity); Ictalurus punctatus [Lou 2002]
- 0.14 mM for 1-Acenaphthenol (pH 7.4, 25°C, recombinant isozyme AKR1C4); Homo sapiens [Penning 2004]
- 0.15 mM for benzenedihydrodiol (pH 7.4, 25°C, recombinant isozyme AKR1C1); Homo sapiens [Penning 2004]
- 0.17 mM for 1-Indanol (pH 7.4, 25°C, recombinant isozyme AKR1C4); Homo sapiens [Penning 2004]
- 0.2-0.8 mM for 4-Nitroacetophenone (also in this range: 2,3-hexanedione, 1-phenyl-1,2-propanedione, 2,3-pentanedione, pyridine-4-aldehyde, 2,3-butanedione); Mus musculus [Hara 1988]
- 0.21 mM for androsterone (pH 8.5, 37°C, with cofactor NAD+); Pseudomonas sp. [Ueda 2004b]
- 0.235 mM for 5beta-Pregnan-3alpha-ol-20-one (cytosolic NADH-linked 5beta-dihydroprogesterone 3alpha-hydroxysteroid oxidoreductase); Digitalis purpurea [Seitz 1994]
- 0.32 mM for benzenedihydrodiol (pH 7.4, 25°C, recombinant isozyme AKR1C3); Homo sapiens [Penning 2004]
- 0.4 mM for NADH (cytosolic NADH-linked 5beta-dihydroprogesterone 3alpha-hydroxysteroid oxidoreductase); Digitalis purpurea [Seitz 1994]
- 0.42 mM for diacetyl (pH 7.4, 25°C, recombinant wild-type AKR1C17); Rattus norvegicus [Sanai 2007]
- 0.64 mM for NAD+; Pseudomonas sp. [Gao 1998]
- 0.87 mM for NAD+; Pseudomonas putida [Uwajima 1979]
- 0.91 mM for NADPH (cytosolic NADH-linked 5beta-dihydroprogesterone 3alpha-hydroxysteroid oxidoreductase); Digitalis purpurea [Seitz 1994]
- 0.94 mM for 1-Indanol (pH 7.4, 25°C, recombinant isozyme AKR1C2); Homo sapiens [Penning 2004]
- 1.33 mM for NADPH (microsomal NADPH-linked 5beta-dihydroprogesterone 3alpha-hydroxysteroid oxidoreductase); Digitalis purpurea [Seitz 1994]
- 1.4 mM for 1-Indanol (pH 7.4, 25°C, recombinant isozyme AKR1C3); Homo sapiens [Penning 2004]
- 1.8 mM for benzenedihydrodiol (pH 7.4, 25°C, recombinant isozyme AKR1C2); Homo sapiens [Penning 2004]
- 239 mM for dehydrocholate (37°C, pH 8.0, mutant enzyme S114A); Pseudomonas sp. B-0831 [Shiota 2018]
- 2489 mM for dehydrocholate (37°C, pH 8.0, mutant enzyme Y153F); Pseudomonas sp. B-0831 [Shiota 2018]
- 468 mM for cholate (37°C, pH 8.0, mutant enzyme Y153F); Pseudomonas sp. B-0831 [Shiota 2018]
- 51 mM for dehydrocholate (37°C, pH 8.0, wild-type enzyme); Pseudomonas sp. B-0831 [Shiota 2018]
- 56 mM for cholate (37°C, pH 8.0, wild-type enzyme); Pseudomonas sp. B-0831 [Shiota 2018]
- 586 mM for cholate (37°C, pH 8.0, mutant enzyme S114A); Pseudomonas sp. B-0831 [Shiota 2018]
- 78 mM for cholate (37°C, pH 8.0, mutant enzyme S114A/Y153F); Pseudomonas sp. B-0831 [Shiota 2018]
- 96 mM for cholate (37°C, pH 8.0, mutant enzyme K157A); Pseudomonas sp. B-0831 [Shiota 2018]

kcat:
- cofactor kinetics of wild-type and mutant enzymes, overview; Rattus norvegicus [Sanai 2007]
- overview, values for various substrates and 6 different isozymes; Rattus norvegicus [Ikeda 1984]
- 0.000016 s-1 for 3alpha-hydroxytibolone (below, pH 7.0, 37°, isozymes AKR1C1 and AKR1C3); Homo sapiens [Steckelbroeck 2004b]
- 0.000016 s-1 for 3beta-hydroxytibolone (below, pH 7.0, 37°, isozyme AKR1C3); Homo sapiens [Steckelbroeck 2004b]
- 0.00017 s-1 for allopregnanolone (pH 7.0, 25°C); Homo sapiens [Trauger 2002]
- 0.00017 s-1 for NADP+ (pH 7.0, 25°C); Homo sapiens [Trauger 2002]
- 0.0005 s-1 for 3beta-hydroxytibolone (pH 7.0, 37°, isozyme AKR1C1); Homo sapiens [Steckelbroeck 2004b]
- 0.0018 s-1 for androsterone (pH 7.4, 25°C, recombinant isozyme AKR1C4); Homo sapiens [Penning 2004]
- 0.0023 s-1 for 4-pregnen-3alpha,20beta-diol (pH 7.0, 25°C, isozyme AKR1C3); Homo sapiens [Steckelbroeck 2004a]
- 0.0025 s-1 for 4-pregnen-3alpha,20beta-diol (pH 7.0, 25°C, isozyme AKR1C1); Homo sapiens [Steckelbroeck 2004a]
- 0.0028 s-1 for androsterone (pH 9.0, 25°C, recombinant His-tagged mutant S114A/Y155F); Comamonas testosteroni [Hwang 2005]
- 0.003 s-1 for 5alpha-dihydroprogesterone (pH 7.0, 25°C); Homo sapiens [Trauger 2002]
- 0.003 s-1 for androsterone (pH 9.0, 25°C, recombinant His-tagged mutant Y155F/K159A); Comamonas testosteroni [Hwang 2005]
- 0.003 s-1 for NADPH (pH 7.0, 25°C); Homo sapiens [Trauger 2002]
- 0.0035 s-1 for pregn-4-en-3,20-dione (pH 7.4, 37°C, recombinant wild-type enzyme); Homo sapiens [Zhang 2014]
- 0.0038 s-1 for 5alpha-dihydrotestosterone (pH 7.0, 37°C, with NAD(P)H); Homo sapiens [Rizner 2003]
- 0.004 s-1 for (2Z)-2-(5-hydroxy-4,6-dimethyl-2-oxo-1,2-dihydro-3H-indol-3-ylidene)-N,N-di(prop-2-en-1-yl)hydrazinecarbothioamide (pH 7.0, 37°C with NADP+); Homo sapiens [Rizner 2003]
- 0.004 s-1 for 3beta-hydroxytibolone (pH 7.0, 37°, isozyme AKR1C4); Homo sapiens [Steckelbroeck 2004b]
- 0.004 s-1 for 5alpha-dihydroprogesterone (isozyme AKR1C3); Homo sapiens [Yee 2004]
- 0.007 s-1 for androsterone (pH 7.4, 25°C, recombinant isozyme AKR1C2); Homo sapiens [Penning 2004]
- 0.00783 s-1 for androsterone; Homo sapiens [Lin 1997]
- 0.008 s-1 for 5alpha-dihydroprogesterone (pH 7.0, 25°C, isozyme AKR1C2); Homo sapiens [Usami 2002]
- 0.012 s-1 for 3alpha-hydroxytibolone (pH 7.0, 37°, isozyme AKR1C4); Homo sapiens [Steckelbroeck 2004b]
- 0.015 s-1 for benzenedihydrodiol (pH 7.4, 25°C, recombinant isozyme AKR1C3); Homo sapiens [Penning 2004]
- 0.016 s-1 for 3beta-hydroxytibolone (pH 7.0, 37°, isozyme AKR1C1); Homo sapiens [Steckelbroeck 2004b]
- 0.0167 s-1 for (2Z)-2-(5-hydroxy-4,6-dimethyl-2-oxo-1,2-dihydro-3H-indol-3-ylidene)-N,N-di(prop-2-en-1-yl)hydrazinecarbothioamide (pH 7.0, 37°C with NAD+); Homo sapiens [Rizner 2003]
- 0.0167 s-1 for 5beta-dihydroprogesterone (pH 7.0, 37°C); Homo sapiens [Trauger 2002]
- 0.0167 s-1 for stanolone; Homo sapiens [Biswas 1997]
- 0.018 s-1 for 5beta-dihydroprogesterone (pH 7.0, 25°C, isozyme AKR1C2); Homo sapiens [Usami 2002]
- 0.02 s-1 for 5alpha-dihydrotestosterone (isozyme AKR1C2); Homo sapiens [Jin 2003]
- 0.02 s-1 for benzenedihydrodiol (pH 7.4, 25°C, recombinant isozyme AKR1C2); Homo sapiens [Penning 2004]
- 0.02 s-1 for NADH (mutant S114A, pH 7.5, 25°C); Comamonas testosteroni [Chang 2009]
- 0.022 s-1 for Dehydrolithocholic acid (pH 7.4, 25°C, recombinant wild-type AKR1C17); Rattus norvegicus [Sanai 2007]
- 0.03 s-1 for benzenedihydrodiol (pH 7.4, 25°C, recombinant isozyme AKR1C4); Homo sapiens [Penning 2004]
- 0.0333 s-1 for androsterone; Rattus norvegicus [Biswas 1997]
- 0.0392 s-1 for pregn-4-en-3,20-dione (pH 7.4, 37°C, recombinant mutant V54L); Homo sapiens [Zhang 2014]
- 0.0398 s-1 for 5alpha-dihydrotestosterone (detection fluorometrically); Homo sapiens [Lin 1997]
- 0.04 s-1 for 5alpha-dihydroprogesterone (pH 7.0, 25°C, isozyme AKR1C1); Homo sapiens [Usami 2002]
- 0.045 s-1 for cholate (37°C, pH 8.0, mutant enzyme K157A); Pseudomonas sp. B-0831 [Shiota 2018]
- 0.046 s-1 for 4-pregnen-3alpha,20beta-diol (pH 7.0, 25°C, isozyme AKR1C2); Homo sapiens [Steckelbroeck 2004a]
- 0.047 s-1 for 5beta-androstane-3,17-dione (pH 7.4, 25°C, recombinant wild-type AKR1C17); Rattus norvegicus [Sanai 2007]
- 0.05 s-1 for 5beta-dihydroprogesterone (pH 7.0, 25°C, isozyme AKR1C1); Homo sapiens [Usami 2002]
- 0.05 s-1 for benzenedihydrodiol (pH 7.4, 25°C, recombinant isozyme AKR1C1); Homo sapiens [Penning 2004]
- 0.0612 s-1 for 5alpha-dihydrotestosterone (pH 7.4, 37°C, recombinant wild-type enzyme); Homo sapiens [Zhang 2014]
- 0.0735 s-1 for 4-pregnen-3alpha,20beta-diol (pH 7.0, 25°C, isozyme AKR1C4); Homo sapiens [Steckelbroeck 2004a]
- 0.0757 s-1 for testosterone; Homo sapiens [Lin 1997]
- 0.0833 s-1 for 3alpha-adiol; Rattus norvegicus [Biswas 1997]
- 0.09 s-1 for 1-Indanol (pH 7.4, 25°C, recombinant isozyme AKR1C3); Homo sapiens [Penning 2004]
- 0.0965 s-1 for 5alpha-dihydrotestosterone (detection spectrophotometrically); Homo sapiens [Lin 1997]
- 0.1 s-1 for 6-tert-butyl-2,3-epoxy-4-hydroxy-5-cyclohexen-1-one (pH 7.4, 25°C, recombinant wild-type AKR1C17); Rattus norvegicus [Sanai 2007]
- 0.105 s-1 for 5beta-pregnane-3,20-dione (pH 7.4, 25°C, recombinant wild-type AKR1C17); Rattus norvegicus [Sanai 2007]
- 0.114 s-1 for 5alpha-dihydrotestosterone (detection radiometrically); Homo sapiens [Lin 1997]
- 0.115 s-1 for (5beta,20R)-20-hydroxypregnan-3-one (pH 7.4, 25°C, recombinant wild-type AKR1C17); Rattus norvegicus [Sanai 2007]
- 0.1153 s-1 for 5alpha-dihydrotestosterone (pH 7.4, 37°C, recombinant mutant V54L); Homo sapiens [Zhang 2014]
- 0.12 s-1 for androsterone (pH 9.0, 25°C, recombinant His-tagged mutant S114A); Comamonas testosteroni [Hwang 2005]
- 0.12 s-1 for cholate (37°C, pH 8.0, mutant enzyme S114A/Y153F); Pseudomonas sp. B-0831 [Shiota 2018]
- 0.13 s-1 for 1-Acenaphthenol (pH 7.4, 25°C, recombinant isozyme AKR1C4); Homo sapiens [Penning 2004]
- 0.133 s-1 for androsterone; Homo sapiens [Biswas 1997]
- 0.14 s-1 for oxidized 8-acetyl-2,3,5,6-tetrahydro-1H,4H-11-oxa-3a-azabenzo[de]anthracen-10-one (isozyme AKR1C3); Homo sapiens [Yee 2004]
- 0.158 s-1 for 1-Indanol (pH 7.4, 25°C, recombinant isozyme AKR1C4); Homo sapiens [Penning 2004]
- 0.163 s-1 for 1-Indanol (pH 7.4, 25°C, recombinant isozyme AKR1C2); Homo sapiens [Penning 2004]
- 0.167 s-1 for diacetyl (pH 7.4, 25°C, recombinant wild-type AKR1C17); Rattus norvegicus [Sanai 2007]
- 0.183 s-1 for 3alpha-adiol; Homo sapiens [Biswas 1997]
- 0.183 s-1 for 9,10-phenanthrenequinone (pH 7.4, 25°C, recombinant wild-type AKR1C17); Rattus norvegicus [Sanai 2007]
- 0.203 s-1 for (2Z)-2-(5-hydroxy-4,6-dimethyl-2-oxo-1,2-dihydro-3H-indol-3-ylidene)-N,N-di(prop-2-en-1-yl)hydrazinecarbothioamide (detection spectrophotometrically); Homo sapiens [Lin 1997]
- 0.21 s-1 for 1-Indanol (pH 7.4, 25°C, recombinant isozyme AKR1C1); Homo sapiens [Penning 2004]
- 0.283 s-1 for isatin (pH 7.4, 25°C, recombinant wild-type AKR1C17); Rattus norvegicus [Sanai 2007]
- 0.32 s-1 for (2Z)-2-(5-hydroxy-4,6-dimethyl-2-oxo-1,2-dihydro-3H-indol-3-ylidene)-N,N-di(prop-2-en-1-yl)hydrazinecarbothioamide (detection radiometrically); Homo sapiens [Lin 1997]
- 0.42 s-1 for 1-Acenaphthenol (pH 7.4, 25°C, recombinant isozyme AKR1C3); Homo sapiens [Penning 2004]
- 0.42 s-1 for 5alpha-androstane-3,17-dione (pH 7.0, 25, reduction reaction); Rattus norvegicus [Cooper 2007]
- 0.444-2.6 s-1 for androsterone; Rattus norvegicus [Ikeda 1984]
- 0.49 s-1 for 1-Acenaphthenol (pH 7.4, 25°C, recombinant isozyme AKR1C1); Homo sapiens [Penning 2004]
- 0.507 s-1 for (2Z)-2-(5-hydroxy-4,6-dimethyl-2-oxo-1,2-dihydro-3H-indol-3-ylidene)-N,N-di(prop-2-en-1-yl)hydrazinecarbothioamide (detection fluorometrically); Homo sapiens [Lin 1997]
- 0.59 s-1 for 1-Acenaphthenol (pH 7.4, 25°C, recombinant isozyme AKR1C2); Homo sapiens [Penning 2004]
- 0.62 s-1 for cholate (37°C, pH 8.0, mutant enzyme Y153F); Pseudomonas sp. B-0831 [Shiota 2018]
- 0.8 s-1 for cholate (37°C, pH 8.0, mutant enzyme S114A); Pseudomonas sp. B-0831 [Shiota 2018]
- 0.82 s-1 for androsterone (pH 7.0, 25, oxidation reaction); Rattus norvegicus [Cooper 2007]
- 0.89 s-1 for dehydrocholate (37°C, pH 8.0, mutant enzyme S114A); Pseudomonas sp. B-0831 [Shiota 2018]
- 1 s-1 for 5alpha-dihydrotestosterone (isozyme AKR1C9); Rattus norvegicus [Jin 2003]
- 1.08 s-1 for 4-nitrobenzaldehyde; Homo sapiens [Lin 1997]
- 1.1 s-1 for dehydrocholate (37°C, pH 8.0, mutant enzyme Y153F); Pseudomonas sp. B-0831 [Shiota 2018]
- 1.5 s-1 for androsterone (pH 9.0, 25°C, recombinant His-tagged mutant Y155F); Comamonas testosteroni [Hwang 2005]
- 1.9 s-1 for androstanedione (detection spectrophotometrically); Homo sapiens [Lin 1997]
- 134 s-1 for androsterone (pH 8.5, 37°C, with cofactor NAD+); Pseudomonas sp. [Ueda 2004b]
- 18.9 s-1 for 9,10-phenanthrenequinone; Homo sapiens [Lin 1997]
- 18.9 s-1 for androsterone (pH 9.0, 25°C, recombinant His-tagged mutant K159A); Comamonas testosteroni [Hwang 2005]
- 2.2 s-1 for 2-decalol (pH 10.5, 25°C); Comamonas testosteroni [Hwang 2017]
- 2.5 s-1 for Cyclohexanol (pH 10.5, 25°C); Comamonas testosteroni [Hwang 2017]
- 23 s-1 for cholate (37°C, pH 8.0, wild-type enzyme); Pseudomonas sp. B-0831 [Shiota 2018]
- 23 s-1 for Fusidic acid (pH 8.5, 37°C, with cofactor NAD+); Pseudomonas sp. [Ueda 2004b]
- 230 s-1 for androstenol (pH 10.5, 25°C); Comamonas testosteroni [Hwang 2017]
- 25 s-1 for Fusidic acid (pH 8.5, 37°C, with cofactor thio-NAD+); Pseudomonas sp. [Ueda 2004b]
- 318 s-1 for androsterone (pH 9.0, 25°C, recombinant His-tagged wild-type); Comamonas testosteroni [Hwang 2005]
- 35 s-1 for cholic acid (pH 8.5, 37°C, with cofactor thio-NAD+); Pseudomonas sp. [Ueda 2004b]
- 48 s-1 for dehydrocholate (37°C, pH 8.0, wild-type enzyme); Pseudomonas sp. B-0831 [Shiota 2018]
- 500 s-1 for androsterone (pH 10.5, 25°C); Comamonas testosteroni [Hwang 2017]
- 63 s-1 for NADH (wild-type, pH 7.5, 25°C); Comamonas testosteroni [Chang 2009]
- 72 s-1 for lithocholic acid (pH 8.5, 37°C, with cofactor NAD+); Pseudomonas sp. [Ueda 2004b]
- 74 s-1 for taurocholic acid (pH 8.5, 37°C, with cofactor NAD+); Pseudomonas sp. [Ueda 2004b]
- 75 s-1 for cholic acid (pH 8.5, 37°C, with cofactor NAD+); Pseudomonas sp. [Ueda 2004b]
- 76 s-1 for chenodeoxycholic acid (pH 8.5, 37°C, with cofactor NAD+); Pseudomonas sp. [Ueda 2004b]
- 77 s-1 for glycocholic acid (pH 8.5, 37°C, with cofactor NAD+); Pseudomonas sp. [Ueda 2004b]
- 82 s-1 for (3alpha,5beta,7beta)-3,7-dihydroxycholan-24-oic acid (pH 8.5, 37°C, with cofactor NAD+); Pseudomonas sp. [Ueda 2004b]

kcat/KM:
- 1.623 mM-1 s-1 for 5alpha-dihydrotestosterone (pH 7.4, 37°C, recombinant mutant V54L); Homo sapiens [Zhang 2014]
- 15000 mM-1 s-1 for NADH (wild-type, pH 7.5, 25°C); Comamonas testosteroni [Chang 2009]
- 18.4 mM-1 s-1 for pregn-4-en-3,20-dione (pH 7.4, 37°C, recombinant mutant V54L); Homo sapiens [Zhang 2014]
- 28.07 mM-1 s-1 for 5alpha-dihydrotestosterone (pH 7.4, 37°C, recombinant wild-type enzyme); Homo sapiens [Zhang 2014]
- 3.8 mM-1 s-1 for NADH (mutant S114A, pH 7.5, 25°C); Comamonas testosteroni [Chang 2009]
- 4.167 mM-1 s-1 for pregn-4-en-3,20-dione (pH 7.4, 37°C, recombinant wild-type enzyme); Homo sapiens [Zhang 2014]
- 54000 mM-1 s-1 for 5alpha-androstane-3,17-dione (wild-type, pH 7.5, 25°C); Comamonas testosteroni [Chang 2009]
- 6.5 mM-1 s-1 for 5alpha-androstane-3,17-dione (mutant S114A, pH 7.5, 25°C); Comamonas testosteroni [Chang 2009]

Specific activity:
- age-dependent activities in vivo; Rattus norvegicus [Gao 2002]
- developemnt of noninvasive method for visualization and quantification of the reaction, development of selective fluorogenic substrate compounds, overview; Rattus norvegicus, Comamonas testosteroni [Yee 2004]
- development of noninvasive method for visualization and quantification of the reaction, development of selective fluorogenic substrate compounds, overview; Homo sapiens [Yee 2004]
- isozyme AKR1C9; Rattus norvegicus [Penning 2003]
- isozymes AKR1C1-AKR1C4; Homo sapiens [Penning 2003]
- 0.00000023 µmol/min/mg (3alpha-hydroxysteroid dehydrogenase activity in the liver); Ictalurus punctatus [Lou 2002]
- 0.00000027 µmol/min/mg (3alpha-hydroxysteroid dehydrogenase activity in the proximal intestine); Ictalurus punctatus [Lou 2002]
- 0.00000032 µmol/min/mg (3alpha-hydroxysteroid dehydrogenase activity in the distal intestine); Ictalurus punctatus [Lou 2002]
- 0.00002 µmol/min/mg (purified recombinant isozymes AKR1C1 and AKR1C3, substrate 3alpha-hydroxytibolone); Homo sapiens [Steckelbroeck 2004b]
- 0.00015 µmol/min/mg (purified recombinant isozyme AKR1C3, substrate 3beta-hydroxytibolone); Homo sapiens [Steckelbroeck 2004b]
- 0.00024 µmol/min/mg (purified enzyme, substrate 5beta-androstan-3,17-dione); Gallus gallus [Morikawa 1990]
- 0.0005 µmol/min/mg (substrate androsterone with cofactor NADP+, detection radiometrically); Homo sapiens [Lin 1997]
- 0.00079 µmol/min/mg (purified recombinant isozyme AKR1C1, substrate 3beta-hydroxytibolone); Homo sapiens [Steckelbroeck 2004b]
- 0.0013 µmol/min/mg (substrate 5alpha-dihydrotestosterone with cofactor NADP+, detection radiometrically); Homo sapiens [Lin 1997]
- 0.0025 µmol/min/mg (substrate 5alpha-dihydrotestosterone with cofactor NADPH, detection spectrophotometrically); Homo sapiens [Lin 1997]
- 0.0037 µmol/min/mg (purified recombinant isozyme AKR1C3, substrate 4-pregnen-3alpha,20beta-diol); Homo sapiens [Steckelbroeck 2004a]
- 0.0039 µmol/min/mg (purified recombinant isozyme AKR1C1, substrate 4-pregnen-3alpha,20beta-diol); Homo sapiens [Steckelbroeck 2004a]
- 0.0042 µmol/min/mg (substrate 5alpha-dihydrotestosterone with cofactor NADPH, detection radiometrically); Homo sapiens [Lin 1997]
- 0.0048 µmol/min/mg (substrate 3alpha-androstanediol with cofactor NADP+, detection spectrophotometrically); Homo sapiens [Lin 1997]
- 0.005 µmol/min/mg; Rattus norvegicus [Biswas 1997]
- 0.00653 µmol/min/mg (purified recombinant isozyme AKR1C4, substrate 3beta-hydroxytibolone); Homo sapiens [Steckelbroeck 2004b]
- 0.0085 µmol/min/mg (substrate 3alpha-androstanediol with cofactor NADP+, detection radiometrically); Homo sapiens [Lin 1997]
- 0.011 µmol/min/mg; Homo sapiens [Biswas 1997]
- 0.0111 µmol/min/mg (substrate androstanedione with cofactor NADPH, detection spectrophotometrically); Homo sapiens [Lin 1997]
- 0.0134 µmol/min/mg (substrate 3alpha-androstanediol with cofactor NADP+, detection fluorometrically); Homo sapiens [Lin 1997]
- 0.0135 µmol/min/mg; Homo sapiens [Chetyrkin 2001]
- 0.0188 µmol/min/mg (purified recombinant isozyme AKR1C4, substrate 3alpha-hydroxytibolone); Homo sapiens [Steckelbroeck 2004b]
- 0.0253 µmol/min/mg (purified recombinant isozyme AKR1C2, substrate 3beta-hydroxytibolone); Homo sapiens [Steckelbroeck 2004b]
- 0.031 µmol/min/mg (substrate dihydrotestosterone); Homo sapiens [Chetyrkin 2001]
- 0.04 µmol/min/mg (5alpha-pregnan-3,20-dione); Rattus norvegicus [Campbell 1990]
- 0.07 µmol/min/mg (recombinant AKR1C17 in cell extract, substrate 4-androsten-3alpha-ol-17-one); Rattus norvegicus [Sanai 2007]
- 0.119 µmol/min/mg (purified recombinant isozyme AKR1C4, substrate 4-pregnen-3alpha,20beta-diol); Homo sapiens [Steckelbroeck 2004a]
- 0.13 µmol/min/mg (substrate 4-nitrobenzaldehyde with cofactor NADPH, detection spectrophotometrically); Homo sapiens [Lin 1997]
- 0.15 µmol/min/mg (purified enzyme); Bos taurus [Nanjo 1992]
- 0.23 µmol/min/mg (purified recombinant AKR1C17, substrate 4-androsten-3alpha-ol-17-one); Rattus norvegicus [Sanai 2007]
- 0.323 µmol/min/mg (3alpha-hydroxy-5alpha-pregnan-20-one); Rattus norvegicus [Campbell 1990]
- 0.358 µmol/min/mg; Rattus norvegicus [Inano 1977]
- 0.538 µmol/min/mg (substrate 9,10-phenanthrenequinone with cofactor NADPH, detection spectrophotometrically); Homo sapiens [Lin 1997]
- 0.7 µmol/min/mg; Rattus norvegicus [Boutin 1986]
- 1.56 µmol/min/mg (substrate 5beta-dihydroprogesterone, young leaves); Digitalis lanata [Stuhlemmer 1996]
- 119 µmol/min/mg (androsteone, oxidation); Comamonas testosteroni [Maser 2000]
- 15.4 µmol/min/mg (recombinant untagged enzyme purified via deoxycholic acid affinity chromatography, pH 11.0, 25°C); Comamonas testosteroni [Yang 2015]
- 2.2 µmol/min/mg; Rattus norvegicus [Penning 1985]
- 2.5 µmol/min/mg (fusidic acid, oxidation); Comamonas testosteroni [Maser 2000]
- 23.6 µmol/min/mg (purified enzyme, substrate cholate with NAD+); Pseudomonas putida [Adachi 1997]
- 27.4 µmol/min/mg (cholic acid, oxidation); Comamonas testosteroni [Maser 2000]
- 2999-4199 µmol/min/mg (green leaves); Digitalis lanata [Lindemann 1997]
- 3.94 µmol/min/mg (recombinant His-tagged enzyme purified via Ni2+ affinity chromatography, pH 11.0, 25°C); Comamonas testosteroni [Yang 2015]
- 6.1 µmol/min/mg; Mus musculus [Hara 1988]
- 63 µmol/min/mg; Pseudomonas putida [Uwajima 1978]
- 64.5 µmol/min/mg (5alpha-dihydrotestosterone, reduction); Comamonas testosteroni [Maser 2000]
- 7 µmol/min/mg (commercially purified enzyme in Tris-HCl/co-solvent 1-butyl-3-methylimidazolium L-lactate at pH 7.6 and 25°C); Comamonas testosteroni [Okochi 2006]
- 76.1 µmol/min/mg (purified recombinant isozyme AKR1C2, substrate 4-pregnen-3alpha,20beta-diol); Homo sapiens [Steckelbroeck 2004a]
- 85.7 µmol/min/mg (androstanedione, reduction); Comamonas testosteroni [Maser 2000]
- 869.8 µmol/min/mg (substrate 5beta-dihydroprogesterone, green shoot culture); Digitalis lanata [Stuhlemmer 1996]

Enzyme: EC 1.1.1.50: 3alpha-hydroxysteroid 3-dehydrogenase (Si-specific).

References:
[Boutin 1986] Boutin, J.A.; Shikita, M.; Talalay, P. Rat liver microsomal 3alpha-hydroxysteroid dehydrogenase and dihydrodiol dehydrogenase: solubilization, separation and partial purification (1986), Biochem. Biophys. Res. Commun., 135, 795-801.
[Uwajima 1979] Uwajima, T.; Terada, O. Properties of crystalline 3alpha-hydroxysteroid dehydrogenase from Pseudomonas putida (1979), Agric. Biol. Chem., 43, 1521-1528.
[Uwajima 1978] Uwajima, T.; Takayama, K.; Terada, O. Production, purification and crystallization of a 3alpha-hydroxysteroid dehydrogenase of Pseudomonas putida (1978), Agric. Biol. Chem., 42, 1577-1583.
[Penning 1985] Penning, T.M.; Sharp, R.B.; Krieger, N.R. Purification and properties of 3alpha-hydroxysteroid dehydrogenase from rat brain cytosol. Inhibition by nonsteroidal anti-inflammatory drugs and progestins (1985), J. Biol. Chem., 260, 15266-15272.
[Ikeda 1984] Ikeda, M.; Hattori, H.; Ikeda, N.; Hayakawa, S.; Ohmori, S. Purification and characterization of the multiple forms of 3alpha-hydroxysteroid dehydrogenase in rat liver cytosol (1984), Hoppe-Seyler's Z. Physiol. Chem., 365, 377-391.
[Hara 1988] Hara, A.; Inoue, Y.; Nakagawa, M.; Naganeo, F.; Sawada, H. Purification and characterization of NADP+-dependent 3alpha-hydroxysteroid dehydrogenase from mouse liver cytosol (1988), J. Biochem., 103, 1027-1034.
[Inano 1977] Inano, H.; Hayashi, S.; Tamaoki, B. Prostate 3alpha-hydroxysteroid dehydrogenase: its partial purification and properties (1977), J. Steroid Biochem., 8, 41-46.
[Biswas 1997] Biswas, M.G.; Russel, D.W. Expression cloning and characterization of oxidative 17beta- and 3alpha-hydroxysteroid dehydrogenase from rat and human prostate (1997), J. Biol. Chem., 272, 15959-15966.
[Chetyrkin 2001] Chetyrkin, S.V.; Belyaeva, O.V.; Gough, W.H.; Kedishvili, N.Y. Characterization of a novel type of human microsomal 3alpha-hydroxysteroid dehydrogenase (2001), J. Biol. Chem., 276, 22278-22286.
[Campbell 1990] Campbell, J.S.; Karavolas, H.J. Purification of the NADPH:5alpha-dihydroxyprogesterone 3alpha-hydroxysteroid oxidoreductase from female rat pituitary cytosol (1990), J. Steroid Biochem. Mol. Biol., 37, 215-222.
[Maser 2000] Maser, E.; Mobus, E.; Xiong, G. Functional expression, purification, and characterization of 3alpha-hydroxysteroid dehydrogenase/Carbonyl reductase from Comamonas testosteroni (2000), Biochem. Biophys. Res. Commun., 272, 622-628.
[Lin 1997] Lin, H.K.; Jez, J.M.; Schlegel, B.P.; Peehl, D.M.; Pachter, J.A.; Penning, T.M. Expression and characterization of recombinant type 2: 3alpha-hydroxysteroid dehydrogenase (HSD) from human prostate: demonstration of bifunctional 3alpha/17beta-HSD activity and cellular distribution (1997), Mol. Endocrinol., 11, 1971-1984.
[Adachi 1997] Adachi, O.; Toyama, H.; Matsushita, K. Purification and properties of 3alpha-hydroxysteroid dehydrogenase from Pseudomonas putida (1997), Biosci. Biotechnol. Biochem., 61, 131-137.
[Nanjo 1992] Nanjo, H.; Terada, T.; Umemura, T.; Nishinaka, T.; Mizoguchi, T.; Nishihara, T. Characterization of bovine liver cytosolic 3alpha-hydroxysteroid dehydrogenase and its aldo-keto reductase activity (1992), Int. J. Biochem., 24, 815-820.
[Gao 1998] Gao, X.; Liu, J.; Li, G. Purification and properties of 3alpha-hydroxysteroid dehydrogenase and 3-keto-5beta-steroid-DELTA4-dehydrogenase (1998), Ann. N. Y. Acad. Sci., 864, 383-392.
[Seitz 1994] Seitz, H.U.; Gaertner, D.E. Enzymes in cardenolide-accumulating shoot cultures of Digitalis purpurea (1994), Plant Cell Tissue Organ Cult., 38, 337-344.
[Stuhlemmer 1996] Stuhlemmer, U.; Kreis, W. Cardenolide formation and activity of pregnane-modifying enzymes in cell suspension cultures, shoot cultures and leaves of Digitalis lanata (1996), Plant Physiol. Biochem., 34, 85-91.
[Lindemann 1997] Lindemann, P.; Luckner, M. Biosynthesis of pregnane derivatives in somatic embryos of Digitalis lanata (1997), Phytochemistry, 46, 507-513.
[Morikawa 1990] Morikawa, T.; Tamaoki, B. Purification and characterization of 3alpha-hydroxysteroid dehydrogenase from chicken hepatic cytosol (1990), J. Steroid Biochem. Mol. Biol., 37, 569-574.
[Trauger 2002] Trauger, J.W.; Jiang, A.; Stearns, B.A.; LoGrasso, P.V. Kinetics of allopregnanolone formation catalyzed by human 3alpha-hydroxysteroid dehydrogenase type III (AKR1C2) (2002), Biochemistry, 41, 13451-13459.
[Usami 2002] Usami, N.; Yamamoto, T.; Shintani, S.; Ishikura, S.; Higaki, Y.; Katagiri, Y.; Hara, A. Substrate specificity of human 3(20)alpha-hydroxysteroid dehydrogenase for neurosteroids and its inhibition by benzodiazepines (2002), Biol. Pharm. Bull., 25, 441-445.
[Jin 2003] Jin, Y.; Cooper, W.C.; Penning, T.M. Examination of the differences in structure-function of human and rat 3alpha-hydroxysteroid dehydrogenase (2003), Chem. Biol. Interact., 143-144, 383-392.
[Rizner 2003] Rizner, T.L.; Lin, H.K.; Peehl, D.M.; Steckelbroeck, S.; Bauman, D.R.; Penning, T.M. Human type 3 3alpha-hydroxysteroid dehydrogenase (aldo-keto reductase 1C2) and androgen metabolism in prostate cells (2003), Endocrinology, 144, 2922-2932.
[Yee 2004] Yee, D.J.; Balsanek, V.; Sames, D. New tools for molecular imaging of redox metabolism: development of a fluorogenic probe for 3a-hydroxysteroid dehydrogenases (2004), J. Am. Chem. Soc., 126, 2282-2283.
[Steckelbroeck 2004a] Steckelbroeck, S.; Jin, Y.; Gopishetty, S.; Oyesanmi, B.; Penning, T.M. Human cytosolic 3alpha-hydroxysteroid dehydrogenases of the aldo-keto reductase superfamily display significant 3beta-hydroxysteroid dehydrogenase activity: implications for steroid hormone metabolism and action (2004), J. Biol. Chem., 279, 10784-10795.
[Ueda 2004b] Ueda, S.; Oda, M.; Imamura, S.; Ohnishi, M. Steady-state kinetic properties of 3alpha-hydroxysteroid dehydrogenase from Pseudomonas sp. B-0831: Steroid substrate specificity and nucleotide cofactor dependency (2004), J. Biol. Macromol., 4, 23-28.
[Gao 2002] Gao, C.Q.; Dhooge, W.S.; Kaufman, J.M.; Weyne, J.J.; Eechaute, W.P. Hypothalamic 5alpha-reductase and 3alpha-oxidoreductase activity in the male rat (2002), J. Steroid Biochem. Mol. Biol., 80, 91-98.
[Lou 2002] Lou, Z.; Johnson, J.V.; James, M.O. Intestinal and hepatic microsomal metabolism of testosterone and progesterone by a 3alpha-hydroxysteroid dehydrogenase to the 3alpha-hydroxy derivatives in the channel catfish, Ictalurus punctatus (2002), J. Steroid Biochem. Mol. Biol., 82, 413-424.
[Penning 2003] Penning, T.M.; Jin, Y.; Heredia, V.V.; Lewis, M. Structure-function relationships in 3alpha-hydroxysteroid dehydrogenases: a comparison of the rat and human isoforms (2003), J. Steroid Biochem. Mol. Biol., 85, 247-255.
[Penning 2004] Penning, T.M.; Jin, Y.; Steckelbroeck, S.; Lanisnik Rizner, T.; Lewis, M. Structure-function of human 3alpha-hydroxysteroid dehydrogenases: genes and proteins (2004), Mol. Cell. Endocrinol., 215, 63-72.
[Steckelbroeck 2004b] Steckelbroeck, S.; Jin, Y.; Oyesanmi, B.; Kloosterboer, H.J.; Penning, T.M. Tibolone is metabolized by the 3alpha/3beta-hydroxysteroid dehydrogenase activities of the four human isozymes of the aldo-keto reductase 1C subfamily: Inversion of stereospecificity with a DELTA5(10)-3-ketosteroid (2004), Mol. Pharmacol., 66, 1702-1711.
[Hwang 2005] Hwang, C.; Chang, Y.; Hsu, C.; Hsu, H.; Li, C.; Pon, H. Mechanistic roles of Ser-114, Tyr-155, and Lys-159 in 3alpha-hydroxysteroid dehydrogenase/carbonyl reductase from Comamonas testosteroni (2005), J. Biol. Chem., 280, 3522-3528.
[Okochi 2006] Okochi, M.; Nakagawa, I.; Kobayashi, T.; Hayashi, S.; Furusaki, S.; Honda, H. Enhanced activity of 3alpha-hydroxysteroid dehydrogenase by addition of the co-solvent 1-butyl-3-methylimidazolium (l)-lactate in aqueous phase of biphasic systems for reductive production of steroids (2006), J. Biotechnol., 128, 376-382.
[Sanai 2007] Sanai, M.; Endo, S.; Matsunaga, T.; Ishikura, S.; Tajima, K.; El-Kabbani, O.; Hara, A. Rat NAD+-dependent 3alpha-hydroxysteroid dehydrogenase (AKR1C17): a member of the aldo-keto reductase family highly expressed in kidney cytosol (2007), Arch. Biochem. Biophys., 464, 122-129.
[Cooper 2007] Cooper, W.C.; Jin, Y.; Penning, T.M. Elucidation of a complete kinetic mechanism for a mammalian hydroxysteroid dehydrogenase (HSD) and identification of all enzyme forms on the reaction coordinate: the example of rat liver 3alpha-HSD (AKR1C9) (2007), J. Biol. Chem., 282, 33484-33493.
[Chang 2007] Chang, Y.H.; Chuang, L.Y.; Hwang, C.C. Mechanism of proton transfer in the 3alpha-hydroxysteroid dehydrogenase/carbonyl reductase from Comamonas testosteroni (2007), J. Biol. Chem., 282, 34306-34314.
[Chang 2009] Chang, Y.H.; Huang, T.J.; Chuang, L.Y.; Hwang, C.C. Role of S114 in the NADH-induced conformational change and catalysis of 3alpha-hydroxysteroid dehydrogenase/carbonyl reductase from Comamonas testosteroni (2009), Biochim. Biophys. Acta, 1794, 1459-1466.
[Chang 2010] Chang, Y.H.; Wang, C.Z.; Chiu, C.C.; Chuang, L.Y.; Hwang, C.C. Contributions of active site residues to cofactor binding and catalysis of 3alpha-hydroxysteroid dehydrogenase/carbonyl reductase (2010), Biochim. Biophys. Acta, 1804, 235-241.
[Zhang 2014] Zhang, B.; Zhu, D.; Hu, X.; Zhou, M.; Shang, P.; Lin, S. Human 3-alpha hydroxysteroid dehydrogenase type 3 (3alpha-HSD3): The V54L mutation restricting the steroid alternative binding and enhancing the 20alpha-HSD activity (2014), J. Steroid Biochem. Mol. Biol., 141, 135-143.
[Yang 2015] Yang, H.; Fang, Y.; Wang, Z.; Zhang, L. One step affinity recovery of 3alpha-hydroxysteroid dehydrogenase from cloned Escherichia coli (2015), J. Chromatogr. B, 991, 79-84.
[Shiota 2018] Shiota, A.; Inaba, S.; Oda, M. Effects of active site residues of 3alpha-hydroxysteroid dehydrogenase from Pseudomonas sp. b-0831 on its catalysis and cofactor binding (2018), Biosci. Biotechnol. Biochem., 82, 1702-1707 .
[Hwang 2017] Hwang, C.C.; Chang, P.R.; Wang, T.P. Contribution of remote substrate binding energy to the enzymatic rate acceleration for 3alpha-hydroxysteroid dehydrogenase/carbonyl reductase (2017), Chem. Biol. Interact., 276, 133-140 .